Organism: Comamonadaceae
Source: RegPrecise 3
Regulator type: Transcription factor
Regulation mode: repressor (activator)
Genomes: Acidovorax sp. JS42 (8 genes); Polaromonas sp. JS666 (10 genes); Rhodoferax ferrireducens DSM 15236 (10 genes); Polaromonas naphthalenivorans CJ2 (8 genes); Leptothrix cholodnii SP-6 (12 genes); Methylibium petroleiphilum PM1 (4 genes); Variovorax paradoxus S110 (3 genes)
Most common sites: CTATGCAAATCTTTTCATAG, CTATGCACAAGTTTTCATAT, CTATGCAAACCCATTCATAA, GTATGCAAACCGTTGCATAC, CTATGCAAATAGTTGCATAA, CTATGCACGGTGGTTCATAT

Regulated gene orthologs, most conserved first:
- tupA (Tungstate ABC-type transporter, permease protein): 6 of 7 genomes (Ajs_3129, Bpro_1758, Rfer_2869, Pnap_1509, Mpe_A2223, Vapar_1588)
- tupC (Tungstate ABC-type transporter, ATP-binding protein): 6 of 7 genomes (Ajs_3128, Bpro_1759, Rfer_2868, Pnap_1510, Mpe_A2222, Vapar_1589)
- tupB (Tungstate ABC-type transporter, substrate-binding protein): 6 of 7 genomes (Ajs_3127, Bpro_1760, Rfer_2867, Pnap_1511, Mpe_A2221, Vapar_1590)
- Ajs_3943 (NADH-dependent dehydrogenase, iron-sulfur binding protein): 3 of 7 genomes (Ajs_3943, Pnap_0048, Lcho_1816)
- Ajs_3944 (Tungsten-containing aldehyde ferredoxin oxidoreductase): 3 of 7 genomes (Ajs_3944, Pnap_0049, Lcho_1817)
- Ajs_3945 (NADH-dependent dehydrogenase, NADH-binding subunit): 3 of 7 genomes (Ajs_3945, Pnap_0050, Lcho_1818)
- Ajs_3946 (Conserved hypothetical protein): 3 of 7 genomes (Ajs_3946, Pnap_0051, Lcho_1819)
- Ajs_3947 (Conserved hypothetical protein): 3 of 7 genomes (Ajs_3947, Pnap_0052, Lcho_1820)
- fdoX (Putative subunit of formate dehydrogenase): 3 of 7 genomes (Bpro_0936, Rfer_3262, Lcho_3729)
- fdoG (Formate dehydrogenase-O, major subunit (EC 1.2.1.2)): 3 of 7 genomes (Bpro_0937, Rfer_3261, Lcho_3728)
- fdoH (Formate dehydrogenase-O, iron-sulfur subunit (EC 1.2.1.2)): 3 of 7 genomes (Bpro_0938, Rfer_3260, Lcho_3727)
- fdoY (Putative subunit of formate dehydrogenase): 3 of 7 genomes (Bpro_0939, Rfer_3259, Lcho_3726)
- fdoI (Formate dehydrogenase-O, gamma subunit (EC 1.2.1.2)): 3 of 7 genomes (Bpro_0940, Rfer_3258, Lcho_3725)
- fdoZ (Putative subunit of formate dehydrogenase): 3 of 7 genomes (Bpro_0941, Rfer_3257, Lcho_3724)
- fdhD (Formate dehydrogenase chain D (EC 1.2.1.2)): 3 of 7 genomes (Bpro_0942, Rfer_3256, Lcho_3723)
- modA (Molybdenum ABC transporter, periplasmic molybdenum-binding protein ModA (TC 3.A.1.8.1)): 1 of 7 genomes (Mpe_A2220)

Regulog: ModE3 - Comamonadaceae
Biological process: Tungsten homeostasis
Effector: Tungsten
Regulator family: ModE
